capsiconiate biosynthesis (MetaCyc pathway; reactions matched in BKMS-react)

1. coniferyl alcohol + NADP+ = coniferyl aldehyde + NADPH + H+
   enzyme: coniferyl-alcohol dehydrogenase (EC 1.1.1.194); cinnamyl-alcohol dehydrogenase (EC 1.1.1.195) [Arabidopsis thaliana CAD1, CAD2, CAD3, CAD4, CAD5, CAD6, CAD7, CAD8, CAD9]; alcohol dehydrogenase (NADP+) (EC 1.1.1.2) [Homo sapiens AKR1A1, AKR7A3; Mus musculus Akr1a1; Saccharomyces cerevisiae S288C ADH6, ADH7, YPR1; Escherichia coli K-12 ahr, dkgA, dkgB, gpr, yahK, yeaE, yqhD]; aryl-alcohol dehydrogenase (EC 1.1.1.90) [Homo sapiens ADH1B, ADH1C]; aryl-alcohol dehydrogenase (NADP+) (EC 1.1.1.91)
   note: natural substrates
   ids: KEGG R02593; MetaCyc RXN-2602; SABIO-RK 2499; BRENDA BR36707
2. H+ + coniferyl alcohol + (E)-8-methylnon-6-enoate = capsiconiate + H2O
   enzyme: no enzyme assigned
   note: natural substrates
   ids: MetaCyc RXN-9719
3. feruloyl-CoA + NADPH = ferulic aldehyde + CoA + NADP+
   enzyme: cinnamoyl-CoA reductase (EC 1.2.1.44) [Arabidopsis thaliana CCR1, CCR2]; coniferyl-aldehyde dehydrogenase (EC 1.2.1.68)
   note: natural substrates
   ids: KEGG R02193; MetaCyc RXN-1106; SABIO-RK 2166; BRENDA BS189226
4. malonyl-[acp] + isobutanoyl-CoA + NADPH + H+ = (E)-8-methylnon-6-enoate + soluble [acyl-carrier protein] + coenzyme A + H2O + NADP+
   enzyme:  (EC 2.3.1)
   note: natural substrates, generic, protein
   ids: MetaCyc RXN-8926
Gene names in square brackets are Swiss-Prot proteins with that EC number.